serine/threonine-protein kinase SRPK2
KEGG ortholog K08831
Symbol: SRPK2
EC: 2.7.11.1

## Functional classification
* KEGG Orthology (KO) > Brite Hierarchies > Protein families: metabolism > Protein kinases
* KEGG Orthology (KO) > Brite Hierarchies > Protein families: genetic information processing > Spliceosome
* Enzymes > 2. Transferases > 2.7  Transferring phosphorus-containing groups > 2.7.11  Protein-serine/threonine kinases > 2.7.11.1  non-specific serine/threonine protein kinase
* Protein kinases > Serine/threonine kinases: CMGC group > SRPK family [OT]
* Spliceosome > Other splicing related proteins > Spliceosome associated proteins (SAPs) > Other SAPs

## Genes in model organisms
* Homo sapiens (human): SRPK2
* Mus musculus (house mouse): Srpk2
* Rattus norvegicus (rat): Srpk2
* Danio rerio (zebrafish): srpk2

## References
* Jang SW et al. Interaction of Akt-phosphorylated SRPK2 with 14-3-3 mediates cell cycle and cell death in neurons. J Biol Chem 284:24512-25 (2009) PMID:19592491
